Curated chemical-gene interactions, Comparative Toxicogenomics Database
Organism: Mesocricetus auratus

The compound results in increased degradation of protein:
- HMGCR (PMID 12514264)

Interactions in context:
- [the compound co-treated with 25-hydroxycholesterol] inhibits the reaction [Lovastatin results in increased expression of HMGCR mRNA] (PMID 12514264)
- [the compound co-treated with 25-hydroxycholesterol] inhibits the reaction [Lovastatin results in increased expression of HMGCR protein] (PMID 12514264)
- the compound inhibits the reaction [Lovastatin results in increased expression of HMGCR mRNA] (PMID 12514264)
- the compound inhibits the reaction [Lovastatin results in increased expression of HMGCR protein] (PMID 12514264)

Compound: Mevalonic Acid (MeSH D008798)
